Organism: Escherichia coli K-12 MG1655
Source: sRNATarBase 3

Repressed targets (16):
- phoP, DNA-binding transcriptional dual regulator PhoP: mRNA target, target positions -15..8; sRNA positions 6..31
- luxS, S-ribosylhomocysteine lyase: mRNA target
- lamB, maltose outer membrane channel/phage lambda receptor protein: mRNA target, target positions -10..18; sRNA positions 8..30
- ompA, outer membrane protein A: mRNA target, target positions -21..-6; sRNA positions 8..25
- ompW, outer membrane protein W: mRNA target, target positions -7..26; sRNA positions 2..30
- tsx, nucleoside-specific channel-forming protein Tsx: mRNA target, target positions -58..-36; sRNA positions 1..23
- ygiM, putative signal transduction protein (SH3 domain): mRNA target, target positions -88..-56; sRNA positions 6..30
- yfeK, DUF5329 domain-containing protein YfeK: mRNA target, target positions -15..3; sRNA positions 11..28
- ecnB, bacteriolytic entericidin B lipoprotein: mRNA target
- ompX, outer membrane protein X: mRNA target, target positions 1..23; sRNA positions 1..23
- pal, peptidoglycan-associated outer membrane lipoprotein Pal: mRNA target
- fimB, Type 1 fimbriae regulatory protein FimB: mRNA target, target positions -30..-20; sRNA positions 4..14
- gloA, lactoylglutathione lyase: mRNA target
- lpxT, lipid A-core phosphotransferase: mRNA target
- cpoB (ybgF), cell division coordinator CpoB: mRNA target
- ldtC, L,D-transpeptidase LdtC: mRNA target

Small RNA: MicA
Regulator gene: ncRNA
